Organism: Trichodesmium erythraeum (strain IMS101)

Sub-pathway: AMP from ADP
Step 1 of 1: Adenylate kinase, gene adk (Tery_2993), UniProt Q110C6, EC 2.7.4.3
  AMP + ATP = 2 ADP [RHEA:12973]
  Location: Cytoplasm
  Evidence for the pathway: by sequence model

Sub-pathway: AMP from adenine
Step 1 of 1: Adenine phosphoribosyltransferase, gene apt (Tery_0435), UniProt Q119D0, EC 2.4.2.7
  AMP + diphosphate = 5-phospho-alpha-D-ribose 1-diphosphate + adenine [RHEA:16609]
  Location: Cytoplasm
  Evidence for the pathway: by sequence model

Pathway: AMP biosynthesis via salvage pathway (purine metabolism) in Trichodesmium erythraeum (strain IMS101).
